MNXR101196: Lysophospholipase L2 (2-acylglycerophosphoglycerol, n-C18:1)

Reaction: sn-glycero-3-phospho-(1'-rac-glycerol) + (9Z)-octadecenoate + H(+) = 2-Acyl-sn-glycero-3-phosphoglycerol (n-C18:1) + H2O
Mass and charge balanced.

The same reaction in each source database:
- BiGG LPLIPAL2G181 (Lysophospholipase L2 (2-acylglycerophosphoglycerol, n-C18:1)): Glycerophosphoglycerol + H+ + Octadecenoate (n-C18:1) = 2-Acyl-sn-glycero-3-phosphoglycerol (n-C18:1) + H2O H2O
- VMH LPLIPAL2G181: Water + 2-Acyl-sn-glycero-3-phosphoglycerol (n-C18:1) => h + octadecenoate (n-C18:1) + Glycerophosphoglycerol
